Wnt9b (MGI:MGI:1197020)
Organism: Mus musculus
Type: Gene Ontology causal activity model

Annotated activities:
- Wnt9b acts causally upstream of or within cell-cell signaling [PMID 9889131]
- Wnt9b acts causally upstream of or within branching involved in ureteric bud morphogenesis [PMID 16054034]
- Wnt9b acts causally upstream of or within regulation of tube size [PMID 19543268]
- Wnt9b acts causally upstream of or within cellular response to starvation [PMID 23260145]
- Wnt9b acts causally upstream of or within nephron tubule morphogenesis [PMID 19543268]
- Wnt9b acts causally upstream of or within metanephric tubule development [PMID 16054034]
- Wnt9b acts causally upstream of or within mesonephric duct formation [PMID 16054034]
- Wnt9b acts causally upstream of or within Wnt signaling pathway, planar cell polarity pathway [PMID 19543268]
- Wnt9b acts causally upstream of or within in utero embryonic development [PMID 16054034]
- Wnt9b acts causally upstream of or within roof of mouth development [PMID 16054034]
- Wnt9b acts causally upstream of or within kidney morphogenesis [PMID 16054034]
- Wnt9b acts causally upstream of or within male genitalia development [PMID 16054034]
- Wnt9b acts causally upstream of or within embryonic cranial skeleton morphogenesis [PMID 16054034]
- Wnt9b acts causally upstream of or within Wnt signaling pathway [PMID 16054034]
- Wnt9b acts causally upstream of or within establishment of planar polarity involved in nephron morphogenesis [PMID 19543268]
- Wnt9b acts causally upstream of or within collecting duct development [PMID 16054034]
- Wnt9b acts causally upstream of or within uterus morphogenesis [PMID 16054034]
- Wnt9b acts causally upstream of or within kidney rudiment formation [PMID 16054034]
- Wnt9b acts causally upstream of or within branching morphogenesis of an epithelial tube [PMID 16054034]
- Wnt9b acts causally upstream of or within regulation of mesenchymal to epithelial transition involved in metanephros morphogenesis [PMID 16054034]
- Wnt9b acts causally upstream of or within signal transduction [PMID 9889131]
- Wnt9b acts causally upstream of or within regulation of asymmetric cell division [PMID 19543268]
- Wnt9b acts causally upstream of or within animal organ morphogenesis [PMID 9889131]
- Wnt9b acts causally upstream of or within canonical Wnt signaling pathway (occurs in metanephric mesenchyme) [PMID 21350016]
- Wnt9b acts causally upstream of or within positive regulation of catalytic activity [PMID 19543268]
- Wnt9b acts causally upstream of or within regulation of protein phosphorylation [PMID 19543268]
- Wnt9b acts causally upstream of or within mesonephric tubule development [PMID 16054034]
- Wnt9b acts causally upstream of or within mesenchymal stem cell maintenance involved in nephron morphogenesis (occurs in metanephric mesenchyme) [PMID 21350016]
- Wnt9b acts causally upstream of or within kidney development [PMID 19543268]
- Wnt9b acts causally upstream of or within metanephric tubule formation [PMID 21350016]
- Wnt9b has signaling receptor binding [PMID 9889131]